Lipoic acid metabolism pathways in E
A Novel Lipoate-Protein Ligase, Mhp-LplJ, Is Required for Lipoic Acid Metabolism in Mycoplasma hyopneumoniae. Jin Jin, et al. Front Microbiol. 2020;11:631433. PMC7873978, F1

Schematic diagram of lipoic acid metabolism pathways in E. coli and B. subtilis. Both E. coli and B. subtilis have two independent pathways for lipoic acid metabolism. (A) Lipoylation pathways of E. coli. LplA is able to transfer both free lipoic acid as well as free octanoic acid to the apo-proteins in the salvage pathway. LipB and LipA are involved in the lipoic acid synthesis pathway of E. coli. LD: lipoly domain of lipoate-dependent protein. (B) Lipoylation pathways of B. subtilis. In the salvage pathway, LplJ can only modify GcvH and OGDH, and that LipL is necessary to lipoylate the E2 subunits of PDH and BCOADH (represented by E2). In the synthesis pathway, first, LipM specifically transfers octanoate from ACP to GcvH. Then, LipA catalyzes sulfur insertion to form lipoyl-GcvH and LipL transfers the lipoyl group from GcvH to other lipoate-requiring subunits. The lipoyl-OGDH could also serve as a lipoate donor for the lipoylation of PDH and BCOADH.

Possible Homo sapiens genes, matched automatically to the figure's text: LIPB, LIPA, LIPM, OGDH
Possible Mus musculus genes, matched automatically to the figure's text: Lipa, Lipm, Ogdh
